# basolateral cell membrane
Organism: Homo sapiens
Source: Ramilowski location, location

Members (40):
1. AJAP1, AQP2, AQP3, BEST1, CD300LG, CHRM3, CXADR, ENPP1, FRMPD2, IL6R, LIN7A, LIN7B, LIN7C, MAP4K2, MAP7, MEGF10, MEGF11, MUC20, NOD1, OTOF, PALM, PROM2, RHBG, SLC12A6, SLC22A1, SLC22A7, SLC22A8, SLC29A1, SLC29A2, SLC39A5, SLC4A4, SLC4A7, SLC7A6, SLC7A7, SLC7A8, SLC9A4, SLCO1B1, SLCO1B3, SLCO4C1, UMOD